HOXC10: pathway-derived functional interactions
Reactome functional interaction network. Organism: Homo sapiens.

HOXC10 is acted on by [expression control] CTCF, EP300, FOSL2, RAD21, SMARCB1, SMARCC1, SUZ12, TCF12.